HK1
Organism: Homo sapiens

Complexes listed under this subunit:
- HK1 x2 [PDB; PDB:4fpa, PDB:1qha, PDB:4foe, PDB:4f9o, PDB:1hkb, PDB:4foi, PDB:4fpb]